Organism: Homo sapiens
Category: Metabolic

## Summary
Metabolites of Belumosudil are predicted with biotransformer.

## Proteins
Cytochrome P450 1A2 (CYP1A2, P05177); Cytochrome P450 3A4 (CYP3A4, P08684)

## Compounds and other labels in the diagram
Liver

## References
PMID 35536252, PMID 2575218, PMID 3755823, PMID 3462722, PMID 11181494, PMID 3460094, PMID 3267210

Pathway: Belumosudil Predicted Metabolism Pathway (SMP0174776, PW176454)